Reaction: luteolin + CO2 + H(+) + succinate + H2O = (2R,3R)-dihydrokaempferol + 2-oxoglutarate + O2
Mass and charge balanced.
Compounds:
- luteolin (MNXM1086; chebi:57545), C15H9O6, charge -1, SMILES O=C1C=C(C2=CC(O)=C(O)C=C2)OC2=CC([O-])=CC(O)=C12
- CO2 (MNXM13; chebi:16526), CO2, charge 0, SMILES O=C=O
- H(+) (MNXM1; mnx:PROTON), H, charge 1, SMILES [H+]
- succinate (MNXM25; chebi:30031), C4H4O4, charge -2, SMILES O=C([O-])CCC(=O)[O-]
- H2O (WATER; mnx:WATER), H2O, charge 0, SMILES [H]O[H]
- (2R,3R)-dihydrokaempferol (MNXM1125; chebi:15401), C15H12O6, charge 0, SMILES O=C1C2=C(O)C=C(O)C=C2O[C@H](C2=CC=C(O)C=C2)[C@H]1O
- 2-oxoglutarate (MNXM1368744; chebi:16810), C5H4O5, charge -2, SMILES O=C([O-])CCC(=O)C(=O)[O-]
- O2 (MNXM735438; chebi:15379), O2, charge 0, SMILES O=O

The same reaction in each source database:
- ModelSEED: O2 + 2-Oxoglutarate + Aromadendrin = H2O + CO2 + Succinate + H+ + Luteolin

Names: dihydroflavonol,2-oxoglutarate:oxygen oxidoreductase; R03126
EC numbers: 1.14.11.23 (Transferred entry: 1.14.20.6)
Source identifiers: ModelSEED rxn02241
MetaNetX MNXR134347
